METTL14
Organism: Homo sapiens

Complexes listed under this subunit:
- METTL14 x2 [PDB; PDB:8pw8]
- Methyltransferase complex, METTL3-METTL14: METTL3, METTL14 [ComplexPortal, PDB, hu.MAP3; PMID 38355483, 38470714, 24316715, 37349284, 14755292; PDB:7oed, PDB:6ttx, PDB:7rx7, PDB:6ttt, PDB:5TEY, PDB:7oek, PDB:7oee, PDB:7nhj]